Relations of Homo sapiens CKMT1A in Comparative Toxicogenomics Database, through Pathway Commons
This database curates links between chemicals and genes. Its gene-to-gene pairs are inferred by rule, often only because both genes are linked to the same chemical, so the cited papers may not show a direct effect.

CKMT1A has its expression controlled by INS [PMID 28628672].
CKMT1A is affected by 3-isobutyl-1-methyl-7H-xanthine [PMID 28628672]; CGP 52608 [PMID 28238834]; N(alpha)-methyl-L-tryptophan [PMID 31054353]; Resveratrol [PMID 23557933]; Zinc deficiency [PMID 15984569]; aldehyde [PMID 25014914]; all-trans-retinoic acid [PMID 23724009]; benzo[a]pyrene [PMID 27901495, 32717239]; butan-1-ol [PMID 29432896]; butanal [PMID 26079696]; cadmium dichloride [PMID 26472689]; dexamethasone [PMID 28628672]; dibutyl phthalate [PMID 28973377]; ethanol [PMID 29432896]; folic acid [PMID 21867686]; indometacin [PMID 28628672]; ivermectin [PMID 32959892]; pentanal [PMID 26079696]; propanal [PMID 26079696]; silicon dioxide [PMID 25895662]; triclosan [PMID 30510588].
CKMT1A is in a complex with RORA.